EC 2.4.1.217: mannosyl-3-phosphoglycerate synthase (BRENDA) (part 1 of 2)
Reaction: GDP-mannose + 3-phospho-D-glycerate = GDP + 2-(alpha-D-mannosyl)-3-phosphoglycerate
Class: Transferases > Glycosyltransferases > Hexosyltransferases
Synonyms: mannosyl-3-P-glycerate synthase, mannosyl-3-phosphoglycerate synthase, mannosyl-3-phosphoglycerate synthase/phosphatase, mannosylglycerate synthase, MGSD, MPG synthase, MPGS, MPGS/GPGS, MpgS/P, synthase, mannosyl-3-phosphoglycerate
BRENDA pathways: mannosylglycerate biosynthesis
KEGG pathways: Fructose and mannose metabolism
MetaCyc pathways: mannosylglycerate biosynthesis I

Protein:
- Rhodothermus marinus, Pyrococcus horikoshii, no activity in Saccharomyces cerevisiae, Thermus thermophilus, Thermus thermophilus HB27 / ATCC BAA-163 / DSM 7039, Palaeococcus ferrophilus, Pyrococcus horikoshii OT-3, Rubrobacter xylanophilus [Martins 1999, Empadinhas 2001, Empadinhas 2004, Goncalves 2009, Borges 2014]
- gene mgsD, bifunctional enzyme; Dehalococcoides mccartyi [Empadinhas 2004]
- B7SY86; Rubrobacter xylanophilus [Sa-Moura 2008]
- B7SY86 (DSM 9941); Rubrobacter xylanophilus [Empadinhas 2011]
- mngB (O58690); Pyrococcus horikoshii, Pyrococcus horikoshii OT-3 [Costa 2006]
- mpgS (Q2VPR9); Thermococcus litoralis [Neves 2005]
- mpgS (Q2VPS1); Palaeococcus ferrophilus, Palaeococcus ferrophilus DSM 13482T [Neves 2005]
- mpgS (Q6WSQ4) (gene mpgs, 2 isozymes); Rhodothermus marinus [Borges 2004]
- mpgS (Q84B24); Thermus thermophilus HB27, Thermus thermophilus, Thermus thermophilus DSM 7039 [Goncalves 2010, Empadinhas 2003b]
- mpgS (Q84B24) (AY193871, GenBank sequence encoding mannosyl-3-phosphoglycerate synthase and mannosyl-3-phosphoglycerate phosphatase); Thermus thermophilus, Thermus thermophilus HB27 / ATCC BAA-163 / DSM 7039 [Empadinhas 2003a]
- mpgS (Q84B24) (strains HB27 and RQ-1); Thermus thermophilus [Alarico 2007]

Reaction and mechanism:
- GDP-mannose + 3-phospho-D-glycerate = GDP + 2-(alpha-D-mannosyl)-3-phosphoglycerate (front-face SNi-like reaction mechanism, detailed overview. The binding of GDP-mannose:Mn2+ to the enzyme from Rhodothermus marinus induces significant conformational changes in the flexible loop. In particular, Tyr220 plays a pivotal role both in D-glycerate binding and in catalysis: it is reoriented towards the pocket interior and either interacts with the a phosphate of GDP-mannose); Rhodothermus marinus [Borges 2014]
- GDP-mannose + 3-phospho-D-glycerate = GDP + 2-(alpha-D-mannosyl)-3-phosphoglycerate (front-face SNi-like reaction mechanism, overview); Thermus thermophilus [Borges 2014]
- GDP-mannose + 3-phospho-D-glycerate = GDP + 2-(alpha-D-mannosyl)-3-phosphoglycerate (the enzyme is bifunctional exhibiting both mannosyl-3-phosphoglycerate synthase, EC 2.4.1.217, and mannosyl-3-phosphoglycerate phosphatase, EC 3.1.3.70, activities, catalyzing the consecutive synthesis and dephosphorylation of mannosyl-3-phosphoglycerate in mannosylglycerate biosynthesis); Dehalococcoides mccartyi [Empadinhas 2004]

Natural substrates and products:
- all MPGSs have high affinity for GDP-mannose and 3-D-phosphoglycerate; Rhodothermus marinus, Pyrococcus horikoshii, Palaeococcus ferrophilus, Pyrococcus horikoshii OT-3 [Borges 2014]
- all MPGSs have high affinity for GDP-mannose and 3-D-phosphoglycerate. Substrate binding structure, overview; Thermus thermophilus, Thermus thermophilus HB27 / ATCC BAA-163 / DSM 7039 [Borges 2014]
- all MPGSs have high affinity for GDP-mannose and 3-D-phosphoglycerate. The enzyme from Rubrobacter xylanophilus is promiscuous and produces the phosphorylated form of glucosylglycerate (GPG) from GDP-glucose plus 3-D-phosphoglycerate with high efficiency. In spite of the less favorable parameters for the synthesis of mannosylglycerate, this is the only free glyceryl glycoside found in Rubrobacter xylanophilus cells; Rubrobacter xylanophilus [Borges 2014]
- the 30 amino acid C-terminal sequence of the enzyme has regulatory function, cleaving of this peptide increases the activity by 10fold; Rhodothermus marinus [Borges 2004]
- the bifunctional enzyme catalyzes the consecutive synthesis and dephosphorylation of mannosyl-3-phosphoglycerate in mannosylglycerate biosynthesis, enzyme evolution; Dehalococcoides mccartyi [Empadinhas 2004]
- GDP-glucose + 3-phospho-D-glycerate -> GDP + 2-(alpha-D-glucosyl)-3-phosphoglycerate; Rubrobacter xylanophilus [Borges 2014]
- GDP-mannose + 3-phospho-D-glycerate -> GDP + 2-(alpha-D-mannosyl)-3-phosphoglycerate; Thermus thermophilus, Thermus thermophilus HB27 / ATCC BAA-163 / DSM 7039, Dehalococcoides mccartyi, Rubrobacter xylanophilus, Rhodothermus marinus, Pyrococcus horikoshii, Palaeococcus ferrophilus, Pyrococcus horikoshii OT-3 [Empadinhas 2003a, Empadinhas 2004, Sa-Moura 2008, Alarico 2007, Goncalves 2009, Borges 2014]
- GDP-mannose + 3-phospho-D-glycerate -> GDP + 2-(alpha-D-mannosyl)-3-phosphoglycerate (2 pathways for mannosylglycerate biosynthesis, a one-step and a two-step pathway, with specialized roles in osmoadaptation and thermoadaptation, the isozyme involved in the two-step pathway is upregulated by osmotic stress, the isozyme involved in the one-step pathway is upregulated by heat stress, regulatory mechanisms, overview); Rhodothermus marinus [Borges 2004]
- GDP-mannose + 3-phospho-D-glycerate -> GDP + 2-(alpha-D-mannosyl)-3-phosphoglycerate (synthesis of mannosylglycerate proceeds via the two-step pathway comprising mannosyl-3-phosphoglycerate synthase and mannosyl-3-phosphoglycerate phosphatase (EC 3.1.3.70)); Palaeococcus ferrophilus, Thermococcus litoralis, Palaeococcus ferrophilus DSM 13482T [Neves 2005]
- GDP-mannose + 3-phospho-D-glycerate -> GDP + 2-(alpha-D-mannosyl)-3-phosphoglycerate (the enzyme is involved in synthesis of mannosylglycerate); Palaeococcus ferrophilus, Palaeococcus ferrophilus DSM 13482T [Neves 2005]
- GDPmannose + 3-phospho-D-glycerate -> GDP + 2-(1-D-mannosyl)-3-phosphoglycerate (involved in a pathway for synthesis of mannosylglycerate); Rhodothermus marinus [Martins 1999]
- GDPmannose + 3-phospho-D-glycerate -> GDP + 2-(1-D-mannosyl)-3-phosphoglycerate (involved in a pathway for synthesis of mannosylglycerate; product: mannosyl-3-phosphoglycerate is subsequently dephosphorylated by a specific phosphatase, EC 3.1.3.70, producing mannosylglycerate); Pyrococcus horikoshii [Empadinhas 2001]

Substrates and products:
- besides its physiological substrate D-glycerate, RmaMGS is also able to use D-lactate and glycolate as sugar acceptors, thus displaying some acceptor plasticity. Substrate binding structure, overview; Rhodothermus marinus [Borges 2014]
- substrate binding structure, overview; Pyrococcus horikoshii, Rubrobacter xylanophilus, Palaeococcus ferrophilus, Pyrococcus horikoshii OT-3 [Borges 2014]
- the enzyme is highly specific for 3-phospho-D-glycerate; Thermus thermophilus, Thermus thermophilus HB27 / ATCC BAA-163 / DSM 7039 [Borges 2014]
- GDP-alpha-D-mannose + 3-phospho-D-glycerate -> GDP + 2-(alpha-D-mannosyl)-3-phosphoglycerate; Thermus thermophilus, Thermus thermophilus DSM 7039 [Empadinhas 2003b]
- GDP-mannose + 3-phospho-D-glycerate -> GDP + 2-(alpha-D-mannosyl)-3-phosphoglycerate; Rhodothermus marinus, Palaeococcus ferrophilus, Thermococcus litoralis, Palaeococcus ferrophilus DSM 13482T, Thermus thermophilus HB27, Rubrobacter xylanophilus [Borges 2004, Neves 2005, Goncalves 2010, Empadinhas 2011]
- GDP-mannose + 3-phospho-D-glycerate -> GDP + 2-(alpha-D-mannosyl)-3-phosphoglycerate (the enzyme is absolute specific for GDP-mannose and 3-phospho-D-glycerate as substrates); Dehalococcoides mccartyi [Empadinhas 2004]
- GDP-mannose + 3-phospho-D-glycerate -> GDP + 2-(alpha-D-mannosyl)-3-phosphoglycerate (the enzyme is highly specific for the substrates GDP-mannose and 3-phospho-D-glycerate); Palaeococcus ferrophilus, Palaeococcus ferrophilus DSM 13482T [Neves 2005]
- GDPmannose + 3-phospho-D-glycerate -> GDP + 2-(alpha-D-mannosyl)-3-phosphoglycerate; Rhodothermus marinus [Martins 1999]
- GDPmannose + 3-phospho-D-glycerate -> GDP + 2-(alpha-D-mannosyl)-3-phosphoglycerate (transfer of the mannosyl group with retention of configuration); Pyrococcus horikoshii [Empadinhas 2001]

Metals and ions:
- Ca2+, Sr2+, Cu2+, Ba2+, and Zn2+, do not stimulate activity at any concentration; Thermus thermophilus [Empadinhas 2003b]
- enzyme requires divalent cations, Co2+ is preferred and can partially be substituted by Mg2+ or Mn2+, no activation by other cations; Dehalococcoides mccartyi [Empadinhas 2004]
- strictly dependent on divalent cations, no activation by Ca2+, Sr2+, Cu2+, Ba2+, and Zn2+; Thermus thermophilus [Empadinhas 2003a]
- Co2+ (activates, best at 2 mM); Thermus thermophilus [Empadinhas 2003a]
- Co2+ (effect of divalent cations on MpgS activity decreases in the following order Mg2+, Co2+, Mn2+); Rubrobacter xylanophilus [Empadinhas 2011]
- Co2+ (most effective in enzyme activation); Dehalococcoides mccartyi [Empadinhas 2004]
- KCl (or NaCl required for optimal activity); Rhodothermus marinus [Martins 1999]
- Mg2+ (activates); Dehalococcoides mccartyi [Empadinhas 2004]
- Mg2+ (activates, best at 20 mM); Thermus thermophilus [Empadinhas 2003a]
- Mg2+ (activity in absence is 46% of that in presence of 15 mM Mg2+); Pyrococcus horikoshii [Empadinhas 2001]
- Mg2+ (activity is strictly dependent on divalent cations, Mn2+ is most effective (between 0.2 and 2.0 mM), Mg2+x01has a similar effect on the activation at about 20.0 mM); Thermus thermophilus [Empadinhas 2003b]
- Mg2+ (binding structure overview); Thermus thermophilus, Rhodothermus marinus, Pyrococcus horikoshii, Rubrobacter xylanophilus, Palaeococcus ferrophilus [Borges 2014]
- Mg2+ (required for activity); Rhodothermus marinus [Borges 2004]
- Mg2+ (strictly dependent on Mg2+); Palaeococcus ferrophilus [Neves 2005]
- Mg2+ (strictly dependent on, effect of divalent cations on MpgS activity decreases in the following order Mg2+, Co2+, Mn2+); Rubrobacter xylanophilus [Empadinhas 2011]
- Mg2+ (used as single metal cofactor at 20 mM, activity dependend on); Thermus thermophilus HB27 [Goncalves 2010]
- Mn2+ (Mn2+ is most effective in enzyme activation, best at 1 mM); Thermus thermophilus [Empadinhas 2003a]
- Mn2+ (activates); Dehalococcoides mccartyi [Empadinhas 2004]
- Mn2+ (activity is strictly dependent on divalent cations, Mn2+ is most effective, maximum activation of the enzyme by Mn2+ is between 0.2 and 2.0 mM); Thermus thermophilus [Empadinhas 2003b]
- Mn2+ (binding structure overview); Thermus thermophilus, Rhodothermus marinus, Pyrococcus horikoshii, Rubrobacter xylanophilus, Palaeococcus ferrophilus [Borges 2014]
- Mn2+ (effect of divalent cations on MpgS activity decreases in the following order Mg2+, Co2+, Mn2+); Rubrobacter xylanophilus [Empadinhas 2011]
- NaCl (or KCl, required for optimal activity); Rhodothermus marinus [Martins 1999]
- Ni2+ (activates, best at 1.5 mM); Thermus thermophilus [Empadinhas 2003a]
- Zn2+ (binding structure overview); Thermus thermophilus, Rhodothermus marinus, Pyrococcus horikoshii, Rubrobacter xylanophilus, Palaeococcus ferrophilus [Borges 2014]

Activators (+):
- the isozyme involved in the two-step pathway is upregulated by osmotic stress, the isozyme involved in the one-step pathway is upregulated by heat stress; Rhodothermus marinus [Borges 2004]

Inhibitors (-):
- no inhibition by 2-(alpha-D-mannosyl)-3-phosphoglycerate or mannosylglycerate; Rhodothermus marinus [Borges 2004]
- GDP (50% inhibition at 2.5 mM); Rhodothermus marinus [Borges 2004]
- KCl; Rhodothermus marinus [Borges 2004]
- KCl (150 mM, 18% inhibition); Pyrococcus horikoshii [Empadinhas 2001]
- KCl (50 to 300 mM); Thermus thermophilus [Empadinhas 2003b]
- KCl (inhibitory at 50-300 mM); Thermus thermophilus [Empadinhas 2003a]
- Mn2+ (20 mM); Thermus thermophilus [Empadinhas 2003b]
- NaCl; Rhodothermus marinus [Borges 2004]
- NaCl (150 mM, 35% inhibition); Pyrococcus horikoshii [Empadinhas 2001]
- NaCl (50 to 300 mM); Thermus thermophilus [Empadinhas 2003b]
- NaCl (inhibitory at 50-300 mM); Thermus thermophilus [Empadinhas 2003a]
- Zn2+ (measurement in the presence of Zn2+ (300 microM) instead Mg2+, the activity decreases about 100fold (0.4 micromol/min/mg), Zn2+ can displace Mg2+ at the second metal binding site); Thermus thermophilus HB27 [Goncalves 2010]

KM:
- 0.13 mM for 3-phospho-D-glycerate (pH 7.0, 80-90°C); Thermus thermophilus [Borges 2014]
- 0.13 mM for 3-phospho-D-glycerate (pH 7.6, 70°C); Thermus thermophilus [Empadinhas 2003b]
- 0.13 mM for 3-phospho-D-glycerate (pH 8.0, 80°C, recombinant enzyme); Thermus thermophilus [Empadinhas 2003a]
- 0.14 mM for 3-phospho-D-glycerate; Pyrococcus horikoshii [Empadinhas 2001]
- 0.14 mM for 3-phospho-D-glycerate (pH 6.4-7.4, 90°C); Pyrococcus horikoshii [Borges 2014]
- 0.17 mM for GDP-mannose (pH 6.4-7.4, 90°C); Pyrococcus horikoshii [Borges 2014]
- 0.17 mM for GDPmannose; Pyrococcus horikoshii [Empadinhas 2001]
- 0.26 mM for GDP-mannose (pH 7.0-8.0, 70-75°C); Rubrobacter xylanophilus [Borges 2014]
- 0.26 mM for GDP-mannose (wild-type); Rubrobacter xylanophilus [Empadinhas 2011]
- 0.33 mM for GDP-alpha-D-mannose (pH 7.6, 70°C); Thermus thermophilus [Empadinhas 2003b]
- 0.33 mM for GDP-mannose (pH 7.0, 80-90°C); Thermus thermophilus [Borges 2014]
- 0.33 mM for GDP-mannose (pH 8.0, 80°C, recombinant enzyme); Thermus thermophilus [Empadinhas 2003a]
- 0.34 mM for 3-phospho-D-glycerate (pH 7.0-8.0, 70-75°C); Rubrobacter xylanophilus [Borges 2014]
- 0.34 mM for 3-phospho-D-glycerate (wild-type, with GDP-mannose); Rubrobacter xylanophilus [Empadinhas 2011]
- 0.49 mM for GDP-mannose (A164S/A208S/F211Y mutant); Rubrobacter xylanophilus [Empadinhas 2011]
- 0.5 mM for GDP-mannose (pH 7.5, 80°C); Rhodothermus marinus [Borges 2014]
- 0.63 mM for 3-phospho-D-glycerate (pH 7.5, 80°C); Rhodothermus marinus [Borges 2014]
- 0.7 mM for GDP-mannose (pH 7.5, 30°C, recombinant holoenzyme); Dehalococcoides mccartyi [Empadinhas 2004]
- 0.81 mM for 3-phospho-D-glycerate (A164S/A208S/F211Y mutant, with GDP-mannose); Rubrobacter xylanophilus [Empadinhas 2011]
- 1.21 mM for GDP-glucose (pH 7.0-8.0, 70-75°C); Rubrobacter xylanophilus [Borges 2014]
- 2.18 mM for 3-phospho-D-glycerate (pH 7.5, 30°C, recombinant holoenzyme); Dehalococcoides mccartyi [Empadinhas 2004]

kcat:
- 3.9 s-1 for 3-phospho-D-glycerate (pH 7.5, 30°C, recombinant holoenzyme); Dehalococcoides mccartyi [Empadinhas 2004]
- 3.9 s-1 for GDP-mannose (pH 7.5, 30°C, recombinant holoenzyme); Dehalococcoides mccartyi [Empadinhas 2004]

Specific activity:
- 0.0232 µmol/min/mg (with GDP-mannose as a substrate); Rubrobacter xylanophilus [Empadinhas 2011]
- 0.4 µmol/min/mg (with Zn2+ as a cofactor); Thermus thermophilus HB27 [Goncalves 2010]
- 156 µmol/min/mg (purified enzyme lacking the 30 amino acids of the C-terminus); Rhodothermus marinus [Borges 2004]
- 45 µmol/min/mg (with Mg2+ as a cofactor); Thermus thermophilus HB27 [Goncalves 2010]
- 5.3 µmol/min/mg (when 20 mM Mg2+ is added in combination with Zn2+ (300 microM), the MpgS specific activity recovered substantially); Thermus thermophilus HB27 [Goncalves 2010]

Function:
- the catalytic pocket of MPGS is solvent-exposed at the NDP-sugar binding region, allowing ready access of the substrate; Thermus thermophilus, Rhodothermus marinus, Pyrococcus horikoshii, Rubrobacter xylanophilus, Palaeococcus ferrophilus [Borges 2014]
- evolution (the enzyme is included in the glycosyltransferase family GT55); Thermus thermophilus, Rhodothermus marinus, Pyrococcus horikoshii, Palaeococcus ferrophilus [Borges 2014]
- evolution (the promiscuous MPGS/GPGS from Rubrobacter xylanophilus (RxyMPGS) is included within the retaining GT81 family, members of the GT55 and GT81 families preserved a common structural core, defined by the alpha/beta/alpha region containing 7 beta-strands in the order 3-2-1-4-6-5-7, with beta6 antiparallel to the rest, that could be included into the MGS-like family); Rubrobacter xylanophilus [Borges 2014]
- metabolism (mannosylglycerate metabolism overview: pathways for the synthesis and hydrolysis of mannosylglycerate (MG). In the single-step pathway mannosylglycerate synthase (MGS) catalyzes the direct condensation of GDP-mannose with D-glycerate to produce MG. In the two-step pathway, mannosyl-3-phosphoglycerate synthase (MPGS) catalyzes the conversion of GDP-mannose and D-3-phosphoglycerate into mannosyl-3-phosphoglycerate (MPG) which is dephosphorylated into MG by mannosyl-3-phosphoglycerate phosphatase (MPGP)); Thermus thermophilus, Rhodothermus marinus, Pyrococcus horikoshii, Palaeococcus ferrophilus [Borges 2014]
- metabolism (mannosylglycerate metabolism overview: pathways for the synthesis and hydrolysis of mannosylglycerate (MG). In the single-step pathway mannosylglycerate synthase (MGS)catalyzes the direct condensation of GDP-mannose with D-glycerate to produce MG. In the two-step pathway, mannosyl-3-phosphoglycerate synthase (MPGS) catalyzes the conversion of GDP-mannose and D-3-phosphoglycerate into mannosyl-3-phosphoglycerate (MPG) which is dephosphorylated into MG by mannosyl-3-phosphoglycerate phosphatase (MPGP)); Rubrobacter xylanophilus [Borges 2014]
- physiological function (the enzyme is involved in synthesis of mannosylglycerate); Palaeococcus ferrophilus [Neves 2005]

Post-translational modification:
- proteolytic modification (the 30 amino acid C-terminal sequence of the enzyme has regulatory function, cleaving of this peptide by intracellular proteases increases the activity by 10fold); Rhodothermus marinus [Borges 2004]

Variants:
- A164S/A208S/F211Y (MpgS triple mutant engineered to reinforce the hydrogen-bonding network); Rubrobacter xylanophilus [Empadinhas 2011]
- E251A (site-directed mutagenesis, no specific activity detected); Thermus thermophilus HB27 [Goncalves 2010]
- H309A (site-directed mutagenesis with the absence of the metal site, negligible specific activity); Thermus thermophilus HB27 [Goncalves 2010]

Subunits:
- monomer structure from crystal structure modeling, overview; Thermus thermophilus, Rhodothermus marinus, Pyrococcus horikoshii, Rubrobacter xylanophilus, Palaeococcus ferrophilus [Borges 2014]
- x * 43600, SDS-PAGE; Thermus thermophilus [Goncalves 2009]
- x * 44000, recombinant enzyme, SDS-PAGE; Thermus thermophilus [Empadinhas 2003a]
- x * 44264, calculated from sequence; Palaeococcus ferrophilus [Neves 2005]
- x * 44300, SDS-PAGE; Palaeococcus ferrophilus [Neves 2005]
- x * 48795, isozyme 1, mass spectrometry, x * 45584, isozyme 2, mass spectrometry; Rhodothermus marinus [Borges 2004]
- x * 78000, recombinant bifunctional holoenzyme, SDS-PAGE, x * 50000, about, recombinant mannosyl-3-phosphoglycerate synthase domain, SDS-PAGE; Dehalococcoides mccartyi [Empadinhas 2004]
- dimer; Thermus thermophilus HB27 [Goncalves 2010]

Molecular weight:
- 43000 Da (recombinant fusion protein, determined by SDS-PAGE); Rubrobacter xylanophilus [Sa-Moura 2008]
- 43600 Da (calculated from sequence); Thermus thermophilus [Empadinhas 2003b]
- 43600 Da (x * 43600, SDS-PAGE); Thermus thermophilus [Goncalves 2009]
- 44000 Da (x * 44000, recombinant enzyme, SDS-PAGE); Thermus thermophilus [Empadinhas 2003a]
- 44264 Da (x * 44264, calculated from sequence); Palaeococcus ferrophilus [Neves 2005]
- 44300 Da (x * 44300, SDS-PAGE); Palaeococcus ferrophilus [Neves 2005]
- 45584 Da (x * 48795, isozyme 1, mass spectrometry, x * 45584, isozyme 2, mass spectrometry); Rhodothermus marinus [Borges 2004]
- 48795 Da (x * 48795, isozyme 1, mass spectrometry, x * 45584, isozyme 2, mass spectrometry); Rhodothermus marinus [Borges 2004]
- 50000 Da (x * 78000, recombinant bifunctional holoenzyme, SDS-PAGE, x * 50000, about, recombinant mannosyl-3-phosphoglycerate synthase domain, SDS-PAGE); Dehalococcoides mccartyi [Empadinhas 2004]
- 78000 Da (x * 78000, recombinant bifunctional holoenzyme, SDS-PAGE, x * 50000, about, recombinant mannosyl-3-phosphoglycerate synthase domain, SDS-PAGE); Dehalococcoides mccartyi [Empadinhas 2004]
- 95000 Da (determined by gel filtration, suggesting that it is dimeric in solution); Rubrobacter xylanophilus [Sa-Moura 2008]

pH optimum:
- 6.4-7.4; Pyrococcus horikoshii [Borges 2014]
- 6.4-7.4 (recombinant enzyme); Pyrococcus horikoshii [Empadinhas 2001]
- 7; Palaeococcus ferrophilus, Thermus thermophilus [Neves 2005, Borges 2014, Empadinhas 2003b]
- 7 (about, recombinant enzyme); Thermus thermophilus [Empadinhas 2003a]
- 7 (recombinant enzyme); Dehalococcoides mccartyi [Empadinhas 2004]
- 7-8; Rubrobacter xylanophilus [Empadinhas 2011, Borges 2014]
- 7.5; Rhodothermus marinus [Borges 2004, Borges 2014]
- 7.6 (assay at); Thermus thermophilus HB27 [Goncalves 2010]

pH range:
- 5-10 (pH-profile of full length and truncated enzyme); Rhodothermus marinus [Borges 2004]
- 5-9 (pH-profile, 30-40% of maximal activity at pH 5.0 and pH 9.0); Thermus thermophilus [Empadinhas 2003a]
- 5.5-8.5 (pH-profile); Dehalococcoides mccartyi [Empadinhas 2004]
- 6-8 (pH 6.0: about 40% of maximal activity, pH 8.0: about 40% of maximal activity); Palaeococcus ferrophilus [Neves 2005]
- 6-8 (pH 6.0: about 60% of maximal activity, pH 8.0: about 75% of maximal activity); Pyrococcus horikoshii [Empadinhas 2001]

Temperature optimum:
- 50 °C (recombinant enzyme); Dehalococcoides mccartyi [Empadinhas 2004]
- 70-75 °C; Rubrobacter xylanophilus [Empadinhas 2011, Borges 2014]
- 75 °C (assay at); Thermus thermophilus HB27 [Goncalves 2010]
- 80 °C; Rhodothermus marinus [Borges 2004]
- 80-90 °C; Thermus thermophilus, Rhodothermus marinus [Borges 2014, Empadinhas 2003b]
- 80-90 °C (recombinant enzyme); Thermus thermophilus [Empadinhas 2003a]
- 90 °C; Palaeococcus ferrophilus [Neves 2005, Borges 2014]
- 90-100 °C; Pyrococcus horikoshii [Borges 2014]
- 90-100 °C (recombinant enzyme); Pyrococcus horikoshii [Empadinhas 2001]

Temperature range:
- 10-60 °C (temperature-profile, recombinant enzyme); Dehalococcoides mccartyi [Empadinhas 2004]
- 25-103 °C (25°C: 10% of the maximal activity, 103°C: 55% of maximal activity); Thermus thermophilus [Empadinhas 2003b]
- 40-95 °C (temperature-profile of full length and truncated enzyme); Rhodothermus marinus [Borges 2004]
- 50-100 °C (temperature-profile, 10% of maximal activity at 25°C, 55% of maximal activity at 103°C); Thermus thermophilus [Empadinhas 2003a]
- 80-100 °C (80°C: about 55% of maximal activity, 100°C: about 60% of maximal activity); Palaeococcus ferrophilus [Neves 2005]
- 80-100 °C (80°C: about 60% of maximal activity, 100°C: about 60% of maximal activity); Palaeococcus ferrophilus [Neves 2005]
- 80-105 °C (80°C: about 60% of maximal activity, 105°C: about 70% of maximal activity); Pyrococcus horikoshii [Empadinhas 2001]

Thermal stability:
- enzyme is thermophilic; Rubrobacter xylanophilus [Empadinhas 2011]
- 100 °C (85% remaining activity of the truncated enzyme, the full length enzyme is inactive); Rhodothermus marinus [Borges 2004]
- 100 °C (half-life 10 min); Thermus thermophilus [Empadinhas 2003a]
- 100 °C (half-life is 10 min); Thermus thermophilus [Borges 2014]
- 100 °C (half-life: 10 min); Thermus thermophilus [Empadinhas 2003b]
- 60 °C (half-life is 23-28 min dependent on the substrate); Rubrobacter xylanophilus [Borges 2014]
- 80 °C (half-life 189 min); Thermus thermophilus [Empadinhas 2003a]
- 80 °C (half-life is 189 min); Thermus thermophilus [Borges 2014]
- 80 °C (half-life is 40 min); Rhodothermus marinus [Borges 2014]
- 80 °C (half-life truncated enzyme: 79 min, half-life full length enzyme: 40 min); Rhodothermus marinus [Borges 2004]
- 80 °C (half-life: 189 min); Thermus thermophilus [Empadinhas 2003b]
- 83 °C (half-life is 18 min); Palaeococcus ferrophilus [Borges 2014]
- 83 °C (half-life: 18 min); Palaeococcus ferrophilus [Neves 2005]
- 90 °C (half-life 22 min); Thermus thermophilus [Empadinhas 2003a]
- 90 °C (half-life is 22 min); Thermus thermophilus [Borges 2014]
- 90 °C (half-life: 22 min); Thermus thermophilus [Empadinhas 2003b]
- 98 °C (half-life is 16 min); Pyrococcus horikoshii [Borges 2014]
- 98 °C (half-life: 16 min); Pyrococcus horikoshii [Empadinhas 2001]

Stability:
- recombinant monofunctional mannosyl-3-phosphoglycerate synthase domain is unstable; Dehalococcoides mccartyi [Empadinhas 2004]

Crystal structure:
- crystal structure of the unliganded MpgS and of its complexes with the nucleotide and sugar donors, at 2.2, 2.8 and 2.5 A resolution respectively; Rubrobacter xylanophilus [Empadinhas 2011]
- enzyme in apo-form and in complex with GMP and GDP-mannose; Rubrobacter xylanophilus [Borges 2014]
- for the native protein a data set extending to 2.20 A resolution is collected, for the mercury derivative a data set extending to 3.05 A, and for the ternary complex with GDP and mannose a data set extending to 2.80 A; Rubrobacter xylanophilus [Sa-Moura 2008]
- hanging drop vapor diffusion method, using 0.2 M magnesium acetate, 0.1 M sodium cacodylate pH 6.5, 30-35% MPD with 600 mM ZnCl2, the addition of Zn2+ to the crystallization buffer is essential in order to obtain crystals; Thermus thermophilus [Goncalves 2009]
- the three-dimensional structure of mannosyl-3-phosphoglycerate synthase in its binary complex form, with GDP-alpha-D-mannose and Mg2+, shows a second metal binding site, about 6 A away from the mannose moiety, wild-type and H309A mutant; Thermus thermophilus HB27 [Goncalves 2010]

Cloning:
- corresponding gene is expressed in Escherichia coli; Rubrobacter xylanophilus [Empadinhas 2011]
- DNA and amino acid sequence determination and analysis, genetic organization of genes involved in mannosylglycerate biosynthesis, functional overexpression in Escherichia coli strain BL21; Thermus thermophilus [Empadinhas 2003a]
- expressed in Escherichia coli; Palaeococcus ferrophilus [Neves 2005]
- expressed in Escherichia coli BL21 Rosetta cells; Thermus thermophilus [Goncalves 2009]
- gene mgsD, DNA and amino acid sequence determination and analysis, genetic organization, overexpression of the holoenzyme and of the isolated mannosyl-3-phosphoglycerate synthase and mannosyl-3-phosphoglycerate phosphatase domains of the bifunctional enzyme in Escherichia coli, the recombinant Escherichia coli strain does not accumulate mannosylglycerate, expression of active bifunctional enzyme in Saccharomyces cerevisiae; Dehalococcoides mccartyi [Empadinhas 2004]
- gene mpgs, DNA and amino acid sequence determination and analysis of the 2 isozymes, expression in Escherichia coli strain BL21(DE); Rhodothermus marinus [Borges 2004]
- into the pGEMT-Easy vector for sequencing and subcloned into pET30a for expression in Escherichia coli BL21DE3 cells; Rubrobacter xylanophilus [Sa-Moura 2008]
- overexpressed in Escherichia coli; Thermus thermophilus [Empadinhas 2003b]
- overexpression in Escherichia coli; Pyrococcus horikoshii [Empadinhas 2001]
- phylogenetic analysis; Thermus thermophilus, Rhodothermus marinus, Pyrococcus horikoshii, Rubrobacter xylanophilus, Palaeococcus ferrophilus [Borges 2014]
- the mpgS gene from strain HB27 is cloned into the pGEM-T Easy vector; Thermus thermophilus [Alarico 2007]

Purification:
- native isozymes in a multistep procedure, recombinant isozymes from Escherichia coli by 3 chromatographic steps of cation exchange chromatography and gel filtration; Rhodothermus marinus [Borges 2004]
- native mannosyl-3-phosphoglycerate synthase is purified from Rubrobacter xylanophilus cells using a Q-Sepharose FF and a Mono-Q column, recombinant MpgS is purified by immobilized metal-affinity chromatography on a Ni-Sepharose column; Rubrobacter xylanophilus [Sa-Moura 2008]
- purified from cell extracts; Rubrobacter xylanophilus [Empadinhas 2011]
- Q-Sepharose column chromatography, Resource Q column chromatography, Mono Q column chromatography, and Superdex 75 gel filtration; Thermus thermophilus [Goncalves 2009]
- recombinant enzyme; Palaeococcus ferrophilus [Neves 2005]
- recombinant enzyme and enzyme domains from Escherichia coli; Dehalococcoides mccartyi [Empadinhas 2004]
- recombinant enzyme from Escherichia coli strain BL21; Thermus thermophilus [Empadinhas 2003a]

References:
[Martins 1999] Martins, L.O.; Empadinhas, N.; Marugg, J.D.; Miguel, C.; Ferreira, C.; Da Costa, M.S.; Santos, H. Biosynthesis of mannosylglycerate in the thermophilic bacterium Rhodothermus marinus. Biochemical and genetic characterization of a mannosylglycerate synthase (1999), J. Biol. Chem., 274, 35407-35414.
[Empadinhas 2001] Empadinhas, N.; Marugg, J.D.; Borges, N.; Santos, H.; Da Costa, M.S. Pathway for the synthesis of mannosylglycerate in the hyperthermophilic archaeon Pyrococcus horikoshii. Biochemical and genetic characterization of key enzymes (2001), J. Biol. Chem., 276, 43580-43588.
[Empadinhas 2003a] Empadinhas, N.; Albuquerque, L.; Henne, A.; Santos, H.; da Costa, M.S. The bacterium Thermus thermophilus, like hyperthermophilic archaea, uses a two-step pathway for the synthesis of mannosylglycerate (2003), Appl. Environ. Microbiol., 69, 3272-3279.
[Empadinhas 2004] Empadinhas, N.; Albuquerque, L.; Costa, J.; Zinder, S.H.; Santos, M.A.; Santos, H.; da Costa, M.S. A gene from the mesophilic bacterium Dehalococcoides ethenogenes encodes a novel mannosylglycerate synthase (2004), J. Bacteriol., 186, 4075-4084.
[Borges 2004] Borges, N.; Marugg, J.D.; Empadinhas, N.; da Costa, M.S.; Santos, H. Specialized roles of the two pathways for the synthesis of mannosylglycerate in osmoadaptation and thermoadaptation of Rhodothermus marinus (2004), J. Biol. Chem., 279, 9892-9898.
[Neves 2005] Neves, C.; da Costa, M.S.; Santos, H. Compatible solutes of the hyperthermophile Palaeococcus ferrophilus: osmoadaptation and thermoadaptation in the order Thermococcales (2005), Appl. Environ. Microbiol., 71, 8091-8098.
[Sa-Moura 2008] Sa-Moura, B.; Albuquerque, L.; Empadinhas, N.; da Costa, M.S.; Pereira, P.J.; Macedo-Ribeiro, S. Crystallization and preliminary crystallographic analysis of mannosyl-3-phosphoglycerate synthase from Rubrobacter xylanophilus (2008), Acta Crystallogr. Sect. F, 64, 760-763.
[Alarico 2007] Alarico, S.; Empadinhas, N.; Mingote, A.; Simoes, C.; Santos, M.S.; da Costa, M.S. Mannosylglycerate is essential for osmotic adjustment in Thermus thermophilus strains HB27 and RQ-1 (2007), Extremophiles, 11, 833-840.
[Goncalves 2009] Goncalves, S.; Borges, N.; Santos, H.; Matias, P.M. Crystallization and preliminary X-ray analysis of mannosyl-3-phosphoglycerate synthase from Thermus thermophilus HB27 (2009), Acta Crystallogr. Sect. F, 65, 1014-1017.
[Goncalves 2010] Goncalves, S.; Borges, N.; Esteves, A.M.; Victor, B.L.; Soares, C.M.; Santos, H.; Matias, P.M. Structural analysis of Thermus thermophilus HB27 mannosyl-3-phosphoglycerate synthase provides evidence for a second catalytic metal ion and new insight into the retaining mechanism of glycosyltransferases (2010), J. Biol. Chem., 285, 17857-17868.
[Empadinhas 2011] Empadinhas, N.; Pereira, P.J.; Albuquerque, L.; Costa, J.; Sá-Moura, B.; Marques, A.T.; Macedo-Ribeiro, S.; da Costa, M.S. Functional and structural characterization of a novel mannosyl-3-phosphoglycerate synthase from Rubrobacter xylanophilus reveals its dual substrate specificity (2011), Mol. Microbiol., 79, 76-93.
[Borges 2014] Borges, N.; Jorge, C.D.; Goncalves, L.G.; Goncalves, S.; Matias, P.M.; Santos, H. Mannosylglycerate: structural analysis of biosynthesis and evolutionary history (2014), Extremophiles, 18, 835-852.
[Costa 2006] Costa, J.; Empadinhas, N.; Goncalves, L.; Lamosa, P.; Santos, H.; Da Costa, M. Characterization of the biosynthetic pathway of glucosylglycerate in the archaeon Methanococcoides burtonii (2006), J. Bacteriol., 188, 1022-1030 .
[Empadinhas 2003b] Empadinhas, N.; Albuquerque, L.; Henne, A.; Santos, H.; Da Costa, M. The bacterium Thermus thermophilus, like hyperthermophilic archaea, uses a two-step pathway for the synthesis of mannosylglycerate (2003), Appl. Environ. Microbiol., 69, 3272-3279 .